MNXR161313: Phospholipid: diacylglycerol acyltransferase (16:1(9Z)/20:5(5Z,8Z,11Z,14Z,17Z)/18:2(9Z,12Z))

Reaction: 1,2-Diacyl-sn-glycerol(16:1(9Z)/20:5(5Z,8Z,11Z,14Z,17Z)) + Phosphatidylcholine(18:1(9Z)/18:2(9Z,12Z)) = 1-18:1(9Z)-2-lysophosphatidylcholine + Triacylglycerol (16:1(9Z)/20:5(5Z,8Z,11Z,14Z,17Z)/18:2(9Z,12Z))
Not balanced or not checked.

The same reaction in each source database:
- BiGG PLDAGAT_HDE_EPA_LNA_PC_6_c (Phospholipid: diacylglycerol acyltransferase (16:1(9Z)/20:5(5Z,8Z,11Z,14Z,17Z)/18:2(9Z,12Z))): 1-18:1(9Z)-2-lysophosphatidylcholine + Triacylglycerol (16:1(9Z)/20:5(5Z,8Z,11Z,14Z,17Z)/18:2(9Z,12Z)) = 1,2-Diacyl-sn-glycerol(16:1(9Z)/20:5(5Z,8Z,11Z,14Z,17Z)) + Phosphatidylcholine(18:1(9Z)/18:2(9Z,12Z))
